Polyamine biosynthetic pathway
Polyamines in the life of Arabidopsis: profiling the expression of S-adenosylmethionine decarboxylase (SAMDC) gene family during its life cycle. Rajtilak Majumdar, et al. BMC Plant Biol. 2017;17:264. PMC5745906, F1

Polyamine biosynthetic pathway. Pathway for the biosynthesis of polyamines in Arabidopsis thaliana; abbreviations: ODC, ornithine decarboxylase (absent in Arabidopsis); ADC, Arginine decarboxylase; SAMDC, S-adenosylmethionine decarboxylase; SPDS, spermidine synthase; SPMS, spermine synthase; tSPMS, thermospermine synthase
